PIK3CB/p110B in glioblastoma
The Role of Class IA Phosphatidylinositol-4,5-Bisphosphate 3-Kinase Catalytic Subunits in Glioblastoma. Kevin J. Pridham, et al. Front Oncol. 2017;7:312. PMC5736525, F1

PIK3CB/p110β in glioblastoma. This figure illustrates a PIK3CB/p110β-dictated survival pathway in glioblastoma. Receptor tyrosine kinases (RTKs) or G protein-coupled receptors (GPCRs) selectively activates PIK3CB/p110β (but not PIK3CA/p110α or PIK3CD/p110δ), leading to production of phosphatidylinositol-3,4,5-triphosphate (PIP3) and subsequent phosphorylation of AKT. The activation of this signaling pathway promotes cancer cell survival while inhibiting cell death, the consequences of which are drug resistance and tumor recurrence. Hence, PIK3CB/p110β promotes glioblastoma disease progression and targeting PIK3CB/p110β using selective inhibitors represents a novel and effective approach to treating glioblastoma.

Candidate Homo sapiens genes, from OCR of the figure and alias matching: AKT1, AKT2, AKT3
